MalT regulon
Escherichia coli K-12 MG1655, RegulonDB 14.5

The "Maltose regulator," MalT, is a transcription factor that activates transcription of several genes and operons involved in maltose catabolism and transport . This regulator is sensitive to catabolite control and is induced when Escherichia coli is grown on maltodextrin in the absence of glucose . MalT is a STAND transcription factor, Signal Transduction ATP bases with numerous domains . A novel regulatory role for the MalT regulon in glycolysis-associated utilization of carbon sources has been identified . MalT is monomeric in solution, but in the presence of maltodextrin and ATP it forms multiple complexes (oligomers) in its target promoters and activates transcription by overlapping the -35 box of promoters .

Encoded by: malT
Also called: MalA; MalT
Active forms: DNA-binding transcriptional activator MalT-maltotriose-ATP
Effectors that activate it: maltotriose, ATP
Effectors bound in the interactions listed: maltotriose-ATP
Regulator type: transcription factor
Targets: 11 genes (11 activated, 0 repressed, 0 both)
Sequences: binding site in capitals, flanks in lower case

Regulated transcription units and genes:
- malPQ (promoter malPp, sigma70): malP, maltodextrin phosphorylase; malQ, 4-α-glucanotransferase
    activator when bound to maltotriose-ATP, site ctagctttaaGTGGTTGAGAtcacatttcc at -95.5 from the transcription start; strong evidence (automated inference based on similarity to consensus sequences; binding of purified proteins). PMID 7830577, 9529892
    activator when bound to maltotriose-ATP, site acatttccttGCTCATCCCCgcaactcctc at -73.5 from the transcription start; strong evidence (automated inference based on similarity to consensus sequences; binding of purified proteins). PMID 7830577, 3298211, 9529892
    activator when bound to maltotriose-ATP, site catccccgcaACTCCTCCCTgcctaatccc at -60.5 from the transcription start; confirmed evidence (automated inference based on similarity to consensus sequences; binding of purified proteins; site mutation). PMID 7830577, 3298211, 6379197, 9529892
    activator when bound to maltotriose-ATP, site taatcccccgCAGGATGAGGaaggtcaaca at -37.5 from the transcription start; confirmed evidence (automated inference based on similarity to consensus sequences; binding of purified proteins; site mutation). PMID 7830577, 3298211, 6379197, 9529892
- malEFGH (promoter malEp, sigma70): malE, maltose ABC transporter periplasmic binding protein; malF, maltose ABC transporter membrane subunit MalF; malG, maltose ABC transporter membrane subunit MalG; malH, small regulatory RNA MalH
    activator when bound to maltotriose-ATP, site cttttttatgGGGGAGGAGGcgggaggatg at -207.5 from the transcription start; confirmed evidence (a person inferred or reviewed a computer inference of sequence function based on similarity to a consensus sequence.; binding of purified proteins; site mutation). PMID 2538630, 2664421, 2016744, 9000616, 9529892
    activator when bound to maltotriose-ATP, site ggggaggaggCGGGAGGATGagaacacggc at -197.5 from the transcription start; confirmed evidence (binding of purified proteins; site mutation; automated inference based on similarity to consensus sequences). PMID 2016744, 2538630, 9000616, 2664421, 9529892
    activator when bound to maltotriose-ATP, site tggcttaaatCCTCCACCCCctggcttttt at -231.5 from the transcription start; confirmed evidence (a person inferred or reviewed a computer inference of sequence function based on similarity to a consensus sequence.; binding of purified proteins; site mutation). PMID 2538630, 2664421, 2016744, 9000616, 9529892
    activator when bound to maltotriose-ATP, site aagcgacggtGGGGCGTAGGggcaaggagg at -51.5 from the transcription start; confirmed evidence (a person inferred or reviewed a computer inference of sequence function based on similarity to a consensus sequence.; binding of purified proteins; site mutation; automated inference based on similarity to consensus sequences). PMID 2664421, 2016744, 2538630, 9000616, 9529892
    activator when bound to maltotriose-ATP, site ggggcgtaggGGCAAGGAGGatggaaagag at -41.5 from the transcription start; confirmed evidence (a person inferred or reviewed a computer inference of sequence function based on similarity to a consensus sequence.; binding of purified proteins; site mutation). PMID 2016744, 2538630, 9000616, 9529892, 2664421
- malK-lamB-malM (promoter malKp, sigma70): malK, maltose ABC transporter ATP binding subunit; lamB, maltose outer membrane channel / phage lambda receptor protein; malM, maltose regulon periplasmic protein
    activator when bound to maltotriose-ATP, site gccgtgttctCATCCTCCCGcctcctcccc at -74.5 from the transcription start; confirmed evidence (binding of purified proteins; site mutation; automated inference based on similarity to consensus sequences). PMID 2016744, 2538630, 2664421, 9000616, 9529892
    activator when bound to maltotriose-ATP, site catcctcccgCCTCCTCCCCcataaaaaag at -64.5 from the transcription start; confirmed evidence (a person inferred or reviewed a computer inference of sequence function based on similarity to a consensus sequence.; binding of purified proteins; site mutation). PMID 2016744, 2538630, 2664421, 9000616, 9529892
    activator when bound to maltotriose-ATP, site cctccttgccCCTACGCCCCaccgtcgctt at -220.5 from the transcription start; confirmed evidence (a person inferred or reviewed a computer inference of sequence function based on similarity to a consensus sequence.; binding of purified proteins; site mutation; automated inference based on similarity to consensus sequences). PMID 2664421, 2016744, 2538630, 9000616, 9529892
    activator when bound to maltotriose-ATP, site ctctttccatCCTCCTTGCCcctacgcccc at -230.5 from the transcription start; confirmed evidence (a person inferred or reviewed a computer inference of sequence function based on similarity to a consensus sequence.; binding of purified proteins; site mutation). PMID 2664421, 2016744, 2538630, 9000616, 9529892
    activator when bound to maltotriose-ATP, site aaaaagccagGGGGTGGAGGatttaagcca at -40.5 from the transcription start; confirmed evidence (a person inferred or reviewed a computer inference of sequence function based on similarity to a consensus sequence.; binding of purified proteins; site mutation). PMID 2664421, 2016744, 2538630, 9000616, 9529892
- malS (promoter malSp, sigma70): malS, α-amylase
    activator when bound to maltotriose-ATP, site gcgcgagatcGCTCACCCTTgcttctcatc at -74.5 from the transcription start; weak evidence (automated inference based on similarity to consensus sequences). PMID 1544897
    activator when bound to maltotriose-ATP, site cacccttgctTCTCATCCTGtggacttacc at -61.5 from the transcription start; weak evidence (automated inference based on similarity to consensus sequences). PMID 1544897
    activator when bound to maltotriose-ATP, site cttaccgctcAGGGATGAGTtttgtttggc at -37.5 from the transcription start; weak evidence (automated inference based on similarity to consensus sequences; binding of cellular extracts). PMID 1544897, 8729576
- malZ (promoter malZp): malZ, maltodextrin glucosidase
    activator when bound to maltotriose-ATP, site ttccgaaagtTATCCGCCCCcgtcctcctc at -73.5 from the transcription start; weak evidence (automated inference based on similarity to consensus sequences). PMID 1918057
    activator when bound to maltotriose-ATP, site ccgcccccgtCCTCCTCCCCcaaatatcct at -60.5 from the transcription start; weak evidence (automated inference based on similarity to consensus sequences). PMID 1918057
    activator when bound to maltotriose-ATP, site atatccttcaGATGATGAGTgatcctgcat at -37.5 from the transcription start; weak evidence (automated inference based on similarity to consensus sequences). PMID 1918057
